Organism: Mus musculus

Ligands in cell-cell communication lists:
Kng1 (Kininogen-1): listed by Ding 2016

Receptor: F11
Protein name: Coagulation factor XI